HLA-E (major histocompatibility complex, class I, E)
Signalling relations curated in SPIKE. Organism: Homo sapiens.

Upstream: MYC inhibits (-) HLA-E by transcription regulation. MYC putative target genes [Zeller 2006, PMID 17093053]
Interacts with: B2M (IP) [PMID 16189514]; PPP1R16A (Y2H) [PMID 16169070, 17145710]; KLRD1 (IP) [PMID 16189514]